# CCNH
Organism: Homo sapiens
Modification: phosphorylation
Protein name: Cyclin-H

Substrates and sites (the sources may list a subunit or partner of the modifying enzyme):
1. AR: Ser516 [SIGNOR; PMID 21157430]
2. CDK12: Thr893 [SIGNOR; PMID 24662513]
3. CDK2: Thr160 [RLIMS-P, SIGNOR; PMID 25788262, 10085115]
4. CDK4: Thr172 [SIGNOR; PMID 8139570]
5. E2F1: Ser403 [HPRD, KEA, PhosphoSite, SIGNOR, Sparser, phosphoELM; PMID 10428966, 17050006]
6. ESR1: Ser118 [SIGNOR; PMID 10949034]
7. NR5A1: Ser203 [SIGNOR; PMID 17901130]
8. POLR2A: Ser1619 [SIGNOR; PMID 14662762, 24746699]; Ser1626 [SIGNOR; PMID 14662762, 24746699]; Ser1647 [SIGNOR; PMID 14662762, 24746699]; Ser1654 [SIGNOR; PMID 14662762, 24746699]; Ser1668 [SIGNOR; PMID 14662762, 24746699]; Ser1675 [SIGNOR; PMID 14662762, 24746699]; Ser1696 [SIGNOR; PMID 14662762, 24746699]; Ser1717 [SIGNOR; PMID 14662762, 24746699]; Ser1724 [SIGNOR; PMID 14662762, 24746699]; Ser1738 [SIGNOR; PMID 14662762, 24746699]; Ser1766 [SIGNOR; PMID 14662762, 24746699]; Ser1787 [SIGNOR; PMID 14662762, 24746699]; Ser1864 [SIGNOR; PMID 14662762, 24746699]; Ser1871 [SIGNOR; PMID 14662762, 24746699]; Ser1882 [SIGNOR; PMID 14662762, 24746699]; Ser1892 [SIGNOR; PMID 14662762, 24746699]; Ser1899 [SIGNOR; PMID 14662762, 24746699]; Ser1913 [SIGNOR; PMID 14662762, 24746699]; Ser1920 [SIGNOR; PMID 14662762, 24746699]; Ser1927 [SIGNOR; PMID 14662762, 24746699]; Ser1934 [SIGNOR; PMID 14662762, 24746699]; Ser1944 [SIGNOR; PMID 14662762, 24746699]; Ser1951 [SIGNOR; PMID 14662762, 24746699]
9. RARA: Ser77 [RLIMS-P, SIGNOR; PMID 11955452, 16275922, 9230306]
10. RARG: Ser77 [SIGNOR; PMID 10748061]; Ser79 [SIGNOR; PMID 10748061]
11. TP53: Ser33 [SIGNOR; PMID 9372954]; Ser371 [SIGNOR; PMID 9315650]; Ser376 [SIGNOR; PMID 9315650]; Ser378 [SIGNOR; PMID 9315650]